Rho guanine nucleotide exchange factor 26
KEGG ortholog K13744
Symbol: ARHGEF26, SGEF

Pathways:
Bacterial invasion of epithelial cells (map05100)
Salmonella infection (map05132)

Functional classification:
KEGG Orthology (KO) > Brite Hierarchies > Protein families: genetic information processing > Membrane trafficking
Membrane trafficking > Endocytosis > Macropinocytosis > Others
Membrane trafficking > Others > Rho GTPase associated proteins > Rho guanine nucleotide exchange factors (GEFs)

Genes in model organisms:
Homo sapiens (human): ARHGEF26
Mus musculus (house mouse): Arhgef26
Rattus norvegicus (rat): Arhgef26

Cross-references:
GO: 0005085

References:
Ellerbroek SM et al. SGEF, a RhoG guanine nucleotide exchange factor that stimulates macropinocytosis. Mol Biol Cell 15:3309-19 (2004) doi:10.1091/mbc.E04-02-0146
Patel JC and Galan JE. Differential activation and function of Rho GTPases during Salmonella-host cell interactions. J Cell Biol 175:453-63 (2006) doi:10.1083/jcb.200605144
van Buul JD et al. RhoG regulates endothelial apical cup assembly downstream from ICAM1 engagement and is involved in leukocyte trans-endothelial migration. J Cell Biol 178:1279-93 (2007) doi:10.1083/jcb.200612053
